An enzyme

The enzyme described above: Deleted entry
EC 4.1.2.7
Class: Lyases > Carbon-carbon lyases > Aldehyde-lyases

[Comment]
* Deleted entry: ketose-1-phosphate aldolase. Now included with EC 4.1.2.13 fructose-bisphosphate aldolase

[History]
* EC 4.1.2.7 created 1961, deleted 1972
